Inositol acylation of phosphatidylinositol mannosides: a rapid mass response to membrane fluidization in mycobacteria
Inositol acylation of phosphatidylinositol mannosides: a rapid mass response to membrane fluidization in mycobacteria. Peter P. Nguyen, et al. J Lipid Res. 2022 Sep;63(9):100262. PMC9490103, F1

The PIM biosynthetic pathway. AcPIM2 and AcPIM6 are dominant PIM species, while Ac2PIM2 and Ac2PIM6 are relatively minor secondary products. Other PIM species are considered as biosynthetic intermediates and may exist in lower quantities. Each step is mediated via a mannosyltransferase or an acyltransferase. While PimE mediates the fifth mannose transfer, the enzymes that mediate the third, fourth, and sixth mannose transfer have not been identified. The acyltransferase-mediating conversion of monoacyl PIMs to diacyl PIMs has not been identified (indicated by question marks). Enzymes that mediate LM/LAM biosynthesis are not shown. Ac2PIM2, diacyl phosphatidylinositol dimannoside; AcPIM2, monoacyl phosphatidylinositol dimannoside; LAM, lipoarabinomannan; LM, lipomannan; PIM, phosphatidylinositol mannoside.
